MNXR206866: reaction in the MetaNetX namespace

Reaction: diglyceride (MNXM1560580) + Sphingomyelin (homo sapiens) (MNXM5930) = N-acylsphingosine (MNXM1563937) + Phosphatidylcholine (MNXM1564056)
Not balanced or not checked.

The same reaction in each source database:
- VMH SMS: Phosphatidylcholine + N-acylsphingosine => diglyceride + sphingomyelin betaine
- VMH SMS1S2: N-acylsphingosine + Phosphatidylcholine => sphingomyelin betaine + diglyceride
- VMH SMS21e: Phosphatidylcholine + N-acylsphingosine => diglyceride + sphingomyelin betaine
- VMH SMSn: N-acylsphingosine + Phosphatidylcholine => diglyceride + sphingomyelin betaine
